TNS3: pathway-derived functional interactions
Reactome functional interaction network. Organism: Homo sapiens.

- TNS3 is functionally linked, without direction, to [same complex, shared input] HGF, MET.